Organism: Pectobacterium atrosepticum (strain SCRI 1043 / ATCC BAA-672) (Erwinia carotovora subsp. atroseptica)

Sub-pathway: CDP-diacylglycerol from sn-glycerol 3-phosphate
Step 1 of 3: Glycerol-3-phosphate acyltransferase, gene plsB (ECA0628), UniProt Q6D9I7, EC 2.3.1.15
  sn-glycerol 3-phosphate + an acyl-CoA = a 1-acyl-sn-glycero-3-phosphate + CoA [RHEA:15325]
  Location: Cell inner membrane; Peripheral membrane protein; Cytoplasmic side
  Evidence for the pathway: by sequence model

Pathway: CDP-diacylglycerol biosynthesis (phospholipid metabolism) in Pectobacterium atrosepticum (strain SCRI 1043 / ATCC BAA-672) (Erwinia carotovora subsp. atroseptica).
